CDP-diacylglycerol--glycerol-3-phosphate 3-phosphatidyltransferase, mitochondrial (gene PGS1, UniProt Q2KJ28, BMDBP00078) (part 10 of 16)

Organism: Bos taurus

Pathways
Cardiolipin Biosynthesis CL(18:1(9Z)/18:1(11Z)/18:2(9Z,12Z)/18:1(11Z)) (SMP0079192); Cardiolipin Biosynthesis CL(18:1(9Z)/18:1(11Z)/18:2(9Z,12Z)/18:1(9Z)) (SMP0079193); Cardiolipin Biosynthesis CL(18:1(9Z)/18:1(11Z)/18:2(9Z,12Z)/18:2(9Z,12Z)) (SMP0079194); Cardiolipin Biosynthesis CL(18:1(9Z)/18:1(11Z)/18:2(9Z,12Z)/20:4(5Z,8Z,11Z,14Z)) (SMP0079195); Cardiolipin Biosynthesis CL(18:1(9Z)/18:1(11Z)/18:2(9Z,12Z)/22:5(4Z,7Z,10Z,13Z,16Z)) (SMP0079196); Cardiolipin Biosynthesis CL(18:1(9Z)/18:1(11Z)/18:2(9Z,12Z)/22:5(7Z,10Z,13Z,16Z,19Z)) (SMP0079197); Cardiolipin Biosynthesis CL(18:1(9Z)/18:1(11Z)/18:2(9Z,12Z)/22:6(4Z,7Z,10Z,13Z,16Z,19Z)) (SMP0079198); Cardiolipin Biosynthesis CL(18:1(9Z)/18:1(11Z)/20:4(5Z,8Z,11Z,14Z)/16:0) (SMP0079199); Cardiolipin Biosynthesis CL(18:1(9Z)/18:1(11Z)/20:4(5Z,8Z,11Z,14Z)/16:1(9Z)) (SMP0079200); Cardiolipin Biosynthesis CL(18:1(9Z)/18:1(11Z)/20:4(5Z,8Z,11Z,14Z)/18:0) (SMP0079201); Cardiolipin Biosynthesis CL(18:1(9Z)/18:1(11Z)/20:4(5Z,8Z,11Z,14Z)/18:1(11Z)) (SMP0079202); Cardiolipin Biosynthesis CL(18:1(9Z)/18:1(11Z)/20:4(5Z,8Z,11Z,14Z)/18:1(9Z)) (SMP0079203); Cardiolipin Biosynthesis CL(18:1(9Z)/18:1(11Z)/20:4(5Z,8Z,11Z,14Z)/18:2(9Z,12Z)) (SMP0079204); Cardiolipin Biosynthesis CL(18:1(9Z)/18:1(11Z)/20:4(5Z,8Z,11Z,14Z)/20:4(5Z,8Z,11Z,14Z)) (SMP0079205); Cardiolipin Biosynthesis CL(18:1(9Z)/18:1(11Z)/20:4(5Z,8Z,11Z,14Z)/22:5(4Z,7Z,10Z,13Z,16Z)) (SMP0079206); Cardiolipin Biosynthesis CL(18:1(9Z)/18:1(11Z)/20:4(5Z,8Z,11Z,14Z)/22:5(7Z,10Z,13Z,16Z,19Z)) (SMP0079207); Cardiolipin Biosynthesis CL(18:1(9Z)/18:1(11Z)/20:4(5Z,8Z,11Z,14Z)/22:6(4Z,7Z,10Z,13Z,16Z,19Z)) (SMP0079208); Cardiolipin Biosynthesis CL(18:1(9Z)/18:1(11Z)/22:5(4Z,7Z,10Z,13Z,16Z)/16:0) (SMP0079209); Cardiolipin Biosynthesis CL(18:1(9Z)/18:1(11Z)/22:5(4Z,7Z,10Z,13Z,16Z)/16:1(9Z)) (SMP0079210); Cardiolipin Biosynthesis CL(18:1(9Z)/18:1(11Z)/22:5(4Z,7Z,10Z,13Z,16Z)/18:0) (SMP0079211); Cardiolipin Biosynthesis CL(18:1(9Z)/18:1(11Z)/22:5(4Z,7Z,10Z,13Z,16Z)/18:1(11Z)) (SMP0079212); Cardiolipin Biosynthesis CL(18:1(9Z)/18:1(11Z)/22:5(4Z,7Z,10Z,13Z,16Z)/18:1(9Z)) (SMP0079213); Cardiolipin Biosynthesis CL(18:1(9Z)/18:1(11Z)/22:5(4Z,7Z,10Z,13Z,16Z)/18:2(9Z,12Z)) (SMP0079214); Cardiolipin Biosynthesis CL(18:1(9Z)/18:1(11Z)/22:5(4Z,7Z,10Z,13Z,16Z)/20:4(5Z,8Z,11Z,14Z)) (SMP0079215); Cardiolipin Biosynthesis CL(18:1(9Z)/18:1(11Z)/22:5(4Z,7Z,10Z,13Z,16Z)/22:5(4Z,7Z,10Z,13Z,16Z)) (SMP0079216); Cardiolipin Biosynthesis CL(18:1(9Z)/18:1(11Z)/22:5(4Z,7Z,10Z,13Z,16Z)/22:5(7Z,10Z,13Z,16Z,19Z)) (SMP0079217); Cardiolipin Biosynthesis CL(18:1(9Z)/18:1(11Z)/22:5(4Z,7Z,10Z,13Z,16Z)/22:6(4Z,7Z,10Z,13Z,16Z,19Z)) (SMP0079218); Cardiolipin Biosynthesis CL(18:1(9Z)/18:1(11Z)/22:5(7Z,10Z,13Z,16Z,19Z)/16:0) (SMP0079219); Cardiolipin Biosynthesis CL(18:1(9Z)/18:1(11Z)/22:5(7Z,10Z,13Z,16Z,19Z)/16:1(9Z)) (SMP0079220); Cardiolipin Biosynthesis CL(18:1(9Z)/18:1(11Z)/22:5(7Z,10Z,13Z,16Z,19Z)/18:0) (SMP0079221); Cardiolipin Biosynthesis CL(18:1(9Z)/18:1(11Z)/22:5(7Z,10Z,13Z,16Z,19Z)/18:1(11Z)) (SMP0079222); Cardiolipin Biosynthesis CL(18:1(9Z)/18:1(11Z)/22:5(7Z,10Z,13Z,16Z,19Z)/18:1(9Z)) (SMP0079223); Cardiolipin Biosynthesis CL(18:1(9Z)/18:1(11Z)/22:5(7Z,10Z,13Z,16Z,19Z)/18:2(9Z,12Z)) (SMP0079224); Cardiolipin Biosynthesis CL(18:1(9Z)/18:1(11Z)/22:5(7Z,10Z,13Z,16Z,19Z)/20:4(5Z,8Z,11Z,14Z)) (SMP0079225); Cardiolipin Biosynthesis CL(18:1(9Z)/18:1(11Z)/22:5(7Z,10Z,13Z,16Z,19Z)/22:5(4Z,7Z,10Z,13Z,16Z)) (SMP0079226); Cardiolipin Biosynthesis CL(18:1(9Z)/18:1(11Z)/22:5(7Z,10Z,13Z,16Z,19Z)/22:5(7Z,10Z,13Z,16Z,19Z)) (SMP0079227); Cardiolipin Biosynthesis CL(18:1(9Z)/18:1(11Z)/22:5(7Z,10Z,13Z,16Z,19Z)/22:6(4Z,7Z,10Z,13Z,16Z,19Z)) (SMP0079228); Cardiolipin Biosynthesis CL(18:1(9Z)/18:1(11Z)/22:6(4Z,7Z,10Z,13Z,16Z,19Z)/16:0) (SMP0079229); Cardiolipin Biosynthesis CL(18:1(9Z)/18:1(11Z)/22:6(4Z,7Z,10Z,13Z,16Z,19Z)/16:1(9Z)) (SMP0079230); Cardiolipin Biosynthesis CL(18:1(9Z)/18:1(11Z)/22:6(4Z,7Z,10Z,13Z,16Z,19Z)/18:0) (SMP0079231); Cardiolipin Biosynthesis CL(18:1(9Z)/18:1(11Z)/22:6(4Z,7Z,10Z,13Z,16Z,19Z)/18:1(11Z)) (SMP0079232); Cardiolipin Biosynthesis CL(18:1(9Z)/18:1(11Z)/22:6(4Z,7Z,10Z,13Z,16Z,19Z)/18:1(9Z)) (SMP0079233); Cardiolipin Biosynthesis CL(18:1(9Z)/18:1(11Z)/22:6(4Z,7Z,10Z,13Z,16Z,19Z)/18:2(9Z,12Z)) (SMP0079234); Cardiolipin Biosynthesis CL(18:1(9Z)/18:1(11Z)/22:6(4Z,7Z,10Z,13Z,16Z,19Z)/20:4(5Z,8Z,11Z,14Z)) (SMP0079235); Cardiolipin Biosynthesis CL(18:1(9Z)/18:1(11Z)/22:6(4Z,7Z,10Z,13Z,16Z,19Z)/22:5(4Z,7Z,10Z,13Z,16Z)) (SMP0079236); Cardiolipin Biosynthesis CL(18:1(9Z)/18:1(11Z)/22:6(4Z,7Z,10Z,13Z,16Z,19Z)/22:5(7Z,10Z,13Z,16Z,19Z)) (SMP0079237); Cardiolipin Biosynthesis CL(18:1(9Z)/18:1(11Z)/22:6(4Z,7Z,10Z,13Z,16Z,19Z)/22:6(4Z,7Z,10Z,13Z,16Z,19Z)) (SMP0079238); Cardiolipin Biosynthesis CL(18:1(9Z)/18:1(9Z)/18:1(9Z)/18:1(9Z)) (SMP0079239); Cardiolipin Biosynthesis CL(18:1(9Z)/18:1(9Z)/18:1(9Z)/18:2(9Z,12Z)) (SMP0079240); Cardiolipin Biosynthesis CL(18:1(9Z)/18:1(9Z)/18:1(9Z)/20:4(5Z,8Z,11Z,14Z)) (SMP0079241); Cardiolipin Biosynthesis CL(18:1(9Z)/18:1(9Z)/18:1(9Z)/22:5(4Z,7Z,10Z,13Z,16Z)) (SMP0079242); Cardiolipin Biosynthesis CL(18:1(9Z)/18:1(9Z)/18:1(9Z)/22:5(7Z,10Z,13Z,16Z,19Z)) (SMP0079243); Cardiolipin Biosynthesis CL(18:1(9Z)/18:1(9Z)/18:1(9Z)/22:6(4Z,7Z,10Z,13Z,16Z,19Z)) (SMP0079244); Cardiolipin Biosynthesis CL(18:1(9Z)/18:1(9Z)/18:2(9Z,12Z)/16:0) (SMP0079245); Cardiolipin Biosynthesis CL(18:1(9Z)/18:1(9Z)/18:2(9Z,12Z)/16:1(9Z)) (SMP0079246); Cardiolipin Biosynthesis CL(18:1(9Z)/18:1(9Z)/18:2(9Z,12Z)/18:0) (SMP0079247); Cardiolipin Biosynthesis CL(18:1(9Z)/18:1(9Z)/18:2(9Z,12Z)/18:1(11Z)) (SMP0079248); Cardiolipin Biosynthesis CL(18:1(9Z)/18:1(9Z)/18:2(9Z,12Z)/18:1(9Z)) (SMP0079249); Cardiolipin Biosynthesis CL(18:1(9Z)/18:1(9Z)/18:2(9Z,12Z)/18:2(9Z,12Z)) (SMP0079250); Cardiolipin Biosynthesis CL(18:1(9Z)/18:1(9Z)/18:2(9Z,12Z)/20:4(5Z,8Z,11Z,14Z)) (SMP0079251); Cardiolipin Biosynthesis CL(18:1(9Z)/18:1(9Z)/18:2(9Z,12Z)/22:5(4Z,7Z,10Z,13Z,16Z)) (SMP0079252); Cardiolipin Biosynthesis CL(18:1(9Z)/18:1(9Z)/18:2(9Z,12Z)/22:5(7Z,10Z,13Z,16Z,19Z)) (SMP0079253); Cardiolipin Biosynthesis CL(18:1(9Z)/18:1(9Z)/18:2(9Z,12Z)/22:6(4Z,7Z,10Z,13Z,16Z,19Z)) (SMP0079254); Cardiolipin Biosynthesis CL(18:1(9Z)/18:1(9Z)/20:4(5Z,8Z,11Z,14Z)/16:0) (SMP0079255); Cardiolipin Biosynthesis CL(18:1(9Z)/18:1(9Z)/20:4(5Z,8Z,11Z,14Z)/16:1(9Z)) (SMP0079256); Cardiolipin Biosynthesis CL(18:1(9Z)/18:1(9Z)/20:4(5Z,8Z,11Z,14Z)/18:0) (SMP0079257); Cardiolipin Biosynthesis CL(18:1(9Z)/18:1(9Z)/20:4(5Z,8Z,11Z,14Z)/18:1(11Z)) (SMP0079258); Cardiolipin Biosynthesis CL(18:1(9Z)/18:1(9Z)/20:4(5Z,8Z,11Z,14Z)/18:1(9Z)) (SMP0079259); Cardiolipin Biosynthesis CL(18:1(9Z)/18:1(9Z)/20:4(5Z,8Z,11Z,14Z)/18:2(9Z,12Z)) (SMP0079260); Cardiolipin Biosynthesis CL(18:1(9Z)/18:1(9Z)/20:4(5Z,8Z,11Z,14Z)/20:4(5Z,8Z,11Z,14Z)) (SMP0079261); Cardiolipin Biosynthesis CL(18:1(9Z)/18:1(9Z)/20:4(5Z,8Z,11Z,14Z)/22:5(4Z,7Z,10Z,13Z,16Z)) (SMP0079262); Cardiolipin Biosynthesis CL(18:1(9Z)/18:1(9Z)/20:4(5Z,8Z,11Z,14Z)/22:5(7Z,10Z,13Z,16Z,19Z)) (SMP0079263); Cardiolipin Biosynthesis CL(18:1(9Z)/18:1(9Z)/20:4(5Z,8Z,11Z,14Z)/22:6(4Z,7Z,10Z,13Z,16Z,19Z)) (SMP0079264); Cardiolipin Biosynthesis CL(18:1(9Z)/18:1(9Z)/22:5(4Z,7Z,10Z,13Z,16Z)/16:0) (SMP0079265); Cardiolipin Biosynthesis CL(18:1(9Z)/18:1(9Z)/22:5(4Z,7Z,10Z,13Z,16Z)/16:1(9Z)) (SMP0079266); Cardiolipin Biosynthesis CL(18:1(9Z)/18:1(9Z)/22:5(4Z,7Z,10Z,13Z,16Z)/18:0) (SMP0079267); Cardiolipin Biosynthesis CL(18:1(9Z)/18:1(9Z)/22:5(4Z,7Z,10Z,13Z,16Z)/18:1(11Z)) (SMP0079268); Cardiolipin Biosynthesis CL(18:1(9Z)/18:1(9Z)/22:5(4Z,7Z,10Z,13Z,16Z)/18:1(9Z)) (SMP0079269); Cardiolipin Biosynthesis CL(18:1(9Z)/18:1(9Z)/22:5(4Z,7Z,10Z,13Z,16Z)/18:2(9Z,12Z)) (SMP0079270); Cardiolipin Biosynthesis CL(18:1(9Z)/18:1(9Z)/22:5(4Z,7Z,10Z,13Z,16Z)/20:4(5Z,8Z,11Z,14Z)) (SMP0079271); Cardiolipin Biosynthesis CL(18:1(9Z)/18:1(9Z)/22:5(4Z,7Z,10Z,13Z,16Z)/22:5(4Z,7Z,10Z,13Z,16Z)) (SMP0079272); Cardiolipin Biosynthesis CL(18:1(9Z)/18:1(9Z)/22:5(4Z,7Z,10Z,13Z,16Z)/22:5(7Z,10Z,13Z,16Z,19Z)) (SMP0079273); Cardiolipin Biosynthesis CL(18:1(9Z)/18:1(9Z)/22:5(4Z,7Z,10Z,13Z,16Z)/22:6(4Z,7Z,10Z,13Z,16Z,19Z)) (SMP0079274); Cardiolipin Biosynthesis CL(18:1(9Z)/18:1(9Z)/22:5(7Z,10Z,13Z,16Z,19Z)/16:0) (SMP0079275); Cardiolipin Biosynthesis CL(18:1(9Z)/18:1(9Z)/22:5(7Z,10Z,13Z,16Z,19Z)/16:1(9Z)) (SMP0079276); Cardiolipin Biosynthesis CL(18:1(9Z)/18:1(9Z)/22:5(7Z,10Z,13Z,16Z,19Z)/18:0) (SMP0079277); Cardiolipin Biosynthesis CL(18:1(9Z)/18:1(9Z)/22:5(7Z,10Z,13Z,16Z,19Z)/18:1(11Z)) (SMP0079278); Cardiolipin Biosynthesis CL(18:1(9Z)/18:1(9Z)/22:5(7Z,10Z,13Z,16Z,19Z)/18:1(9Z)) (SMP0079279); Cardiolipin Biosynthesis CL(18:1(9Z)/18:1(9Z)/22:5(7Z,10Z,13Z,16Z,19Z)/18:2(9Z,12Z)) (SMP0079280); Cardiolipin Biosynthesis CL(18:1(9Z)/18:1(9Z)/22:5(7Z,10Z,13Z,16Z,19Z)/20:4(5Z,8Z,11Z,14Z)) (SMP0079281); Cardiolipin Biosynthesis CL(18:1(9Z)/18:1(9Z)/22:5(7Z,10Z,13Z,16Z,19Z)/22:5(4Z,7Z,10Z,13Z,16Z)) (SMP0079282); Cardiolipin Biosynthesis CL(18:1(9Z)/18:1(9Z)/22:5(7Z,10Z,13Z,16Z,19Z)/22:5(7Z,10Z,13Z,16Z,19Z)) (SMP0079283); Cardiolipin Biosynthesis CL(18:1(9Z)/18:1(9Z)/22:5(7Z,10Z,13Z,16Z,19Z)/22:6(4Z,7Z,10Z,13Z,16Z,19Z)) (SMP0079284); Cardiolipin Biosynthesis CL(18:1(9Z)/18:1(9Z)/22:6(4Z,7Z,10Z,13Z,16Z,19Z)/16:0) (SMP0079285); Cardiolipin Biosynthesis CL(18:1(9Z)/18:1(9Z)/22:6(4Z,7Z,10Z,13Z,16Z,19Z)/16:1(9Z)) (SMP0079286); Cardiolipin Biosynthesis CL(18:1(9Z)/18:1(9Z)/22:6(4Z,7Z,10Z,13Z,16Z,19Z)/18:0) (SMP0079287); Cardiolipin Biosynthesis CL(18:1(9Z)/18:1(9Z)/22:6(4Z,7Z,10Z,13Z,16Z,19Z)/18:1(11Z)) (SMP0079288); Cardiolipin Biosynthesis CL(18:1(9Z)/18:1(9Z)/22:6(4Z,7Z,10Z,13Z,16Z,19Z)/18:1(9Z)) (SMP0079289); Cardiolipin Biosynthesis CL(18:1(9Z)/18:1(9Z)/22:6(4Z,7Z,10Z,13Z,16Z,19Z)/18:2(9Z,12Z)) (SMP0079290); Cardiolipin Biosynthesis CL(18:1(9Z)/18:1(9Z)/22:6(4Z,7Z,10Z,13Z,16Z,19Z)/20:4(5Z,8Z,11Z,14Z)) (SMP0079291); Cardiolipin Biosynthesis CL(18:1(9Z)/18:1(9Z)/22:6(4Z,7Z,10Z,13Z,16Z,19Z)/22:5(4Z,7Z,10Z,13Z,16Z)) (SMP0079292); Cardiolipin Biosynthesis CL(18:1(9Z)/18:1(9Z)/22:6(4Z,7Z,10Z,13Z,16Z,19Z)/22:5(7Z,10Z,13Z,16Z,19Z)) (SMP0079293); Cardiolipin Biosynthesis CL(18:1(9Z)/18:1(9Z)/22:6(4Z,7Z,10Z,13Z,16Z,19Z)/22:6(4Z,7Z,10Z,13Z,16Z,19Z)) (SMP0079294); Cardiolipin Biosynthesis CL(18:1(9Z)/18:2(9Z,12Z)/18:1(9Z)/18:2(9Z,12Z)) (SMP0079295); Cardiolipin Biosynthesis CL(18:1(9Z)/18:2(9Z,12Z)/18:1(9Z)/20:4(5Z,8Z,11Z,14Z)) (SMP0079296); Cardiolipin Biosynthesis CL(18:1(9Z)/18:2(9Z,12Z)/18:1(9Z)/22:5(4Z,7Z,10Z,13Z,16Z)) (SMP0079297); Cardiolipin Biosynthesis CL(18:1(9Z)/18:2(9Z,12Z)/18:1(9Z)/22:5(7Z,10Z,13Z,16Z,19Z)) (SMP0079298); Cardiolipin Biosynthesis CL(18:1(9Z)/18:2(9Z,12Z)/18:1(9Z)/22:6(4Z,7Z,10Z,13Z,16Z,19Z)) (SMP0079299); Cardiolipin Biosynthesis CL(18:1(9Z)/18:2(9Z,12Z)/18:2(9Z,12Z)/16:0) (SMP0079300); Cardiolipin Biosynthesis CL(18:1(9Z)/18:2(9Z,12Z)/18:2(9Z,12Z)/16:1(9Z)) (SMP0079301); Cardiolipin Biosynthesis CL(18:1(9Z)/18:2(9Z,12Z)/18:2(9Z,12Z)/18:0) (SMP0079302); Cardiolipin Biosynthesis CL(18:1(9Z)/18:2(9Z,12Z)/18:2(9Z,12Z)/18:1(11Z)) (SMP0079303); Cardiolipin Biosynthesis CL(18:1(9Z)/18:2(9Z,12Z)/18:2(9Z,12Z)/18:1(9Z)) (SMP0079304); Cardiolipin Biosynthesis CL(18:1(9Z)/18:2(9Z,12Z)/18:2(9Z,12Z)/18:2(9Z,12Z)) (SMP0079305); Cardiolipin Biosynthesis CL(18:1(9Z)/18:2(9Z,12Z)/18:2(9Z,12Z)/20:4(5Z,8Z,11Z,14Z)) (SMP0079306); Cardiolipin Biosynthesis CL(18:1(9Z)/18:2(9Z,12Z)/18:2(9Z,12Z)/22:5(4Z,7Z,10Z,13Z,16Z)) (SMP0079307); Cardiolipin Biosynthesis CL(18:1(9Z)/18:2(9Z,12Z)/18:2(9Z,12Z)/22:5(7Z,10Z,13Z,16Z,19Z)) (SMP0079308); Cardiolipin Biosynthesis CL(18:1(9Z)/18:2(9Z,12Z)/18:2(9Z,12Z)/22:6(4Z,7Z,10Z,13Z,16Z,19Z)) (SMP0079309); Cardiolipin Biosynthesis CL(18:1(9Z)/18:2(9Z,12Z)/20:4(5Z,8Z,11Z,14Z)/18:1(11Z)) (SMP0079310); Cardiolipin Biosynthesis CL(18:1(9Z)/18:2(9Z,12Z)/20:4(5Z,8Z,11Z,14Z)/18:1(9Z)) (SMP0079311); Cardiolipin Biosynthesis CL(18:1(9Z)/18:2(9Z,12Z)/20:4(5Z,8Z,11Z,14Z)/18:2(9Z,12Z)) (SMP0079312); Cardiolipin Biosynthesis CL(18:1(9Z)/18:2(9Z,12Z)/20:4(5Z,8Z,11Z,14Z)/20:4(5Z,8Z,11Z,14Z)) (SMP0079313); Cardiolipin Biosynthesis CL(18:1(9Z)/18:2(9Z,12Z)/22:5(4Z,7Z,10Z,13Z,16Z)/18:1(11Z)) (SMP0079314); Cardiolipin Biosynthesis CL(18:1(9Z)/18:2(9Z,12Z)/22:5(4Z,7Z,10Z,13Z,16Z)/18:1(9Z)) (SMP0079315); Cardiolipin Biosynthesis CL(18:1(9Z)/18:2(9Z,12Z)/22:5(4Z,7Z,10Z,13Z,16Z)/18:2(9Z,12Z)) (SMP0079316); Cardiolipin Biosynthesis CL(18:1(9Z)/18:2(9Z,12Z)/22:5(4Z,7Z,10Z,13Z,16Z)/22:5(4Z,7Z,10Z,13Z,16Z)) (SMP0079317); Cardiolipin Biosynthesis CL(18:1(9Z)/18:2(9Z,12Z)/22:5(4Z,7Z,10Z,13Z,16Z)/22:5(7Z,10Z,13Z,16Z,19Z)) (SMP0079318); Cardiolipin Biosynthesis CL(18:1(9Z)/18:2(9Z,12Z)/22:5(7Z,10Z,13Z,16Z,19Z)/18:1(11Z)) (SMP0079319); Cardiolipin Biosynthesis CL(18:1(9Z)/18:2(9Z,12Z)/22:5(7Z,10Z,13Z,16Z,19Z)/18:1(9Z)) (SMP0079320); Cardiolipin Biosynthesis CL(18:1(9Z)/18:2(9Z,12Z)/22:5(7Z,10Z,13Z,16Z,19Z)/18:2(9Z,12Z)) (SMP0079321); Cardiolipin Biosynthesis CL(18:1(9Z)/18:2(9Z,12Z)/22:5(7Z,10Z,13Z,16Z,19Z)/22:5(4Z,7Z,10Z,13Z,16Z)) (SMP0079322); Cardiolipin Biosynthesis CL(18:1(9Z)/18:2(9Z,12Z)/22:5(7Z,10Z,13Z,16Z,19Z)/22:5(7Z,10Z,13Z,16Z,19Z)) (SMP0079323); Cardiolipin Biosynthesis CL(18:1(9Z)/18:2(9Z,12Z)/22:6(4Z,7Z,10Z,13Z,16Z,19Z)/18:1(11Z)) (SMP0079324); Cardiolipin Biosynthesis CL(18:1(9Z)/18:2(9Z,12Z)/22:6(4Z,7Z,10Z,13Z,16Z,19Z)/18:1(9Z)) (SMP0079325); Cardiolipin Biosynthesis CL(18:1(9Z)/18:2(9Z,12Z)/22:6(4Z,7Z,10Z,13Z,16Z,19Z)/18:2(9Z,12Z)) (SMP0079326); Cardiolipin Biosynthesis CL(18:1(9Z)/18:2(9Z,12Z)/22:6(4Z,7Z,10Z,13Z,16Z,19Z)/22:6(4Z,7Z,10Z,13Z,16Z,19Z)) (SMP0079327); Cardiolipin Biosynthesis CL(18:1(9Z)/20:4(5Z,8Z,11Z,14Z)/18:1(9Z)/20:4(5Z,8Z,11Z,14Z)) (SMP0079328); Cardiolipin Biosynthesis CL(18:1(9Z)/20:4(5Z,8Z,11Z,14Z)/18:1(9Z)/22:5(4Z,7Z,10Z,13Z,16Z)) (SMP0079329); Cardiolipin Biosynthesis CL(18:1(9Z)/20:4(5Z,8Z,11Z,14Z)/18:1(9Z)/22:5(7Z,10Z,13Z,16Z,19Z)) (SMP0079330); Cardiolipin Biosynthesis CL(18:1(9Z)/20:4(5Z,8Z,11Z,14Z)/18:1(9Z)/22:6(4Z,7Z,10Z,13Z,16Z,19Z)) (SMP0079331); Cardiolipin Biosynthesis CL(18:1(9Z)/20:4(5Z,8Z,11Z,14Z)/18:2(9Z,12Z)/18:1(11Z)) (SMP0079332); Cardiolipin Biosynthesis CL(18:1(9Z)/20:4(5Z,8Z,11Z,14Z)/18:2(9Z,12Z)/18:1(9Z)) (SMP0079333); Cardiolipin Biosynthesis CL(18:1(9Z)/20:4(5Z,8Z,11Z,14Z)/18:2(9Z,12Z)/18:2(9Z,12Z)) (SMP0079334); Cardiolipin Biosynthesis CL(18:1(9Z)/20:4(5Z,8Z,11Z,14Z)/18:2(9Z,12Z)/20:4(5Z,8Z,11Z,14Z)) (SMP0079335); Cardiolipin Biosynthesis CL(18:1(9Z)/20:4(5Z,8Z,11Z,14Z)/20:4(5Z,8Z,11Z,14Z)/16:0) (SMP0079336); Cardiolipin Biosynthesis CL(18:1(9Z)/20:4(5Z,8Z,11Z,14Z)/20:4(5Z,8Z,11Z,14Z)/16:1(9Z)) (SMP0079337); Cardiolipin Biosynthesis CL(18:1(9Z)/20:4(5Z,8Z,11Z,14Z)/20:4(5Z,8Z,11Z,14Z)/18:0) (SMP0079338); Cardiolipin Biosynthesis CL(18:1(9Z)/20:4(5Z,8Z,11Z,14Z)/20:4(5Z,8Z,11Z,14Z)/18:1(11Z)) (SMP0079339); Cardiolipin Biosynthesis CL(18:1(9Z)/20:4(5Z,8Z,11Z,14Z)/20:4(5Z,8Z,11Z,14Z)/18:1(9Z)) (SMP0079340); Cardiolipin Biosynthesis CL(18:1(9Z)/20:4(5Z,8Z,11Z,14Z)/20:4(5Z,8Z,11Z,14Z)/18:2(9Z,12Z)) (SMP0079341); Cardiolipin Biosynthesis CL(18:1(9Z)/20:4(5Z,8Z,11Z,14Z)/20:4(5Z,8Z,11Z,14Z)/20:4(5Z,8Z,11Z,14Z)) (SMP0079342); Cardiolipin Biosynthesis CL(18:1(9Z)/20:4(5Z,8Z,11Z,14Z)/20:4(5Z,8Z,11Z,14Z)/22:5(4Z,7Z,10Z,13Z,16Z)) (SMP0079343); Cardiolipin Biosynthesis CL(18:1(9Z)/20:4(5Z,8Z,11Z,14Z)/20:4(5Z,8Z,11Z,14Z)/22:5(7Z,10Z,13Z,16Z,19Z)) (SMP0079344); Cardiolipin Biosynthesis CL(18:1(9Z)/20:4(5Z,8Z,11Z,14Z)/20:4(5Z,8Z,11Z,14Z)/22:6(4Z,7Z,10Z,13Z,16Z,19Z)) (SMP0079345); Cardiolipin Biosynthesis CL(18:1(9Z)/20:4(5Z,8Z,11Z,14Z)/22:5(4Z,7Z,10Z,13Z,16Z)/18:1(11Z)) (SMP0079346); Cardiolipin Biosynthesis CL(18:1(9Z)/20:4(5Z,8Z,11Z,14Z)/22:5(4Z,7Z,10Z,13Z,16Z)/18:1(9Z)) (SMP0079347); Cardiolipin Biosynthesis CL(18:1(9Z)/20:4(5Z,8Z,11Z,14Z)/22:5(4Z,7Z,10Z,13Z,16Z)/20:4(5Z,8Z,11Z,14Z)) (SMP0079348); Cardiolipin Biosynthesis CL(18:1(9Z)/20:4(5Z,8Z,11Z,14Z)/22:5(4Z,7Z,10Z,13Z,16Z)/22:5(4Z,7Z,10Z,13Z,16Z)) (SMP0079349); Cardiolipin Biosynthesis CL(18:1(9Z)/20:4(5Z,8Z,11Z,14Z)/22:5(4Z,7Z,10Z,13Z,16Z)/22:5(7Z,10Z,13Z,16Z,19Z)) (SMP0079350); Cardiolipin Biosynthesis CL(18:1(9Z)/20:4(5Z,8Z,11Z,14Z)/22:5(7Z,10Z,13Z,16Z,19Z)/18:1(11Z)) (SMP0079351); Cardiolipin Biosynthesis CL(18:1(9Z)/20:4(5Z,8Z,11Z,14Z)/22:5(7Z,10Z,13Z,16Z,19Z)/18:1(9Z)) (SMP0079352); Cardiolipin Biosynthesis CL(18:1(9Z)/20:4(5Z,8Z,11Z,14Z)/22:5(7Z,10Z,13Z,16Z,19Z)/20:4(5Z,8Z,11Z,14Z)) (SMP0079353); Cardiolipin Biosynthesis CL(18:1(9Z)/20:4(5Z,8Z,11Z,14Z)/22:5(7Z,10Z,13Z,16Z,19Z)/22:5(4Z,7Z,10Z,13Z,16Z)) (SMP0079354); Cardiolipin Biosynthesis CL(18:1(9Z)/20:4(5Z,8Z,11Z,14Z)/22:5(7Z,10Z,13Z,16Z,19Z)/22:5(7Z,10Z,13Z,16Z,19Z)) (SMP0079355); Cardiolipin Biosynthesis CL(18:1(9Z)/20:4(5Z,8Z,11Z,14Z)/22:6(4Z,7Z,10Z,13Z,16Z,19Z)/18:1(11Z)) (SMP0079356); Cardiolipin Biosynthesis CL(18:1(9Z)/20:4(5Z,8Z,11Z,14Z)/22:6(4Z,7Z,10Z,13Z,16Z,19Z)/18:1(9Z)) (SMP0079357); Cardiolipin Biosynthesis CL(18:1(9Z)/20:4(5Z,8Z,11Z,14Z)/22:6(4Z,7Z,10Z,13Z,16Z,19Z)/20:4(5Z,8Z,11Z,14Z)) (SMP0079358); Cardiolipin Biosynthesis CL(18:1(9Z)/20:4(5Z,8Z,11Z,14Z)/22:6(4Z,7Z,10Z,13Z,16Z,19Z)/22:6(4Z,7Z,10Z,13Z,16Z,19Z)) (SMP0079359); Cardiolipin Biosynthesis CL(18:1(9Z)/22:5(4Z,7Z,10Z,13Z,16Z)/18:1(9Z)/22:5(4Z,7Z,10Z,13Z,16Z)) (SMP0079360); Cardiolipin Biosynthesis CL(18:1(9Z)/22:5(4Z,7Z,10Z,13Z,16Z)/18:1(9Z)/22:5(7Z,10Z,13Z,16Z,19Z)) (SMP0079361); Cardiolipin Biosynthesis CL(18:1(9Z)/22:5(4Z,7Z,10Z,13Z,16Z)/18:1(9Z)/22:6(4Z,7Z,10Z,13Z,16Z,19Z)) (SMP0079362); Cardiolipin Biosynthesis CL(18:1(9Z)/22:5(4Z,7Z,10Z,13Z,16Z)/18:2(9Z,12Z)/18:1(11Z)) (SMP0079363); Cardiolipin Biosynthesis CL(18:1(9Z)/22:5(4Z,7Z,10Z,13Z,16Z)/18:2(9Z,12Z)/18:1(9Z)) (SMP0079364); Cardiolipin Biosynthesis CL(18:1(9Z)/22:5(4Z,7Z,10Z,13Z,16Z)/18:2(9Z,12Z)/18:2(9Z,12Z)) (SMP0079365); Cardiolipin Biosynthesis CL(18:1(9Z)/22:5(4Z,7Z,10Z,13Z,16Z)/18:2(9Z,12Z)/22:5(4Z,7Z,10Z,13Z,16Z)) (SMP0079366); Cardiolipin Biosynthesis CL(18:1(9Z)/22:5(4Z,7Z,10Z,13Z,16Z)/18:2(9Z,12Z)/22:5(7Z,10Z,13Z,16Z,19Z)) (SMP0079367); Cardiolipin Biosynthesis CL(18:1(9Z)/22:5(4Z,7Z,10Z,13Z,16Z)/20:4(5Z,8Z,11Z,14Z)/18:1(11Z)) (SMP0079368); Cardiolipin Biosynthesis CL(18:1(9Z)/22:5(4Z,7Z,10Z,13Z,16Z)/20:4(5Z,8Z,11Z,14Z)/18:1(9Z)) (SMP0079369); Cardiolipin Biosynthesis CL(18:1(9Z)/22:5(4Z,7Z,10Z,13Z,16Z)/20:4(5Z,8Z,11Z,14Z)/20:4(5Z,8Z,11Z,14Z)) (SMP0079370); Cardiolipin Biosynthesis CL(18:1(9Z)/22:5(4Z,7Z,10Z,13Z,16Z)/20:4(5Z,8Z,11Z,14Z)/22:5(4Z,7Z,10Z,13Z,16Z)) (SMP0079371); Cardiolipin Biosynthesis CL(18:1(9Z)/22:5(4Z,7Z,10Z,13Z,16Z)/20:4(5Z,8Z,11Z,14Z)/22:5(7Z,10Z,13Z,16Z,19Z)) (SMP0079372); Cardiolipin Biosynthesis CL(18:1(9Z)/22:5(4Z,7Z,10Z,13Z,16Z)/22:5(4Z,7Z,10Z,13Z,16Z)/16:0) (SMP0079373); Cardiolipin Biosynthesis CL(18:1(9Z)/22:5(4Z,7Z,10Z,13Z,16Z)/22:5(4Z,7Z,10Z,13Z,16Z)/16:1(9Z)) (SMP0079374); Cardiolipin Biosynthesis CL(18:1(9Z)/22:5(4Z,7Z,10Z,13Z,16Z)/22:5(4Z,7Z,10Z,13Z,16Z)/18:0) (SMP0079375); Cardiolipin Biosynthesis CL(18:1(9Z)/22:5(4Z,7Z,10Z,13Z,16Z)/22:5(4Z,7Z,10Z,13Z,16Z)/18:1(11Z)) (SMP0079376); Cardiolipin Biosynthesis CL(18:1(9Z)/22:5(4Z,7Z,10Z,13Z,16Z)/22:5(4Z,7Z,10Z,13Z,16Z)/18:1(9Z)) (SMP0079377); Cardiolipin Biosynthesis CL(18:1(9Z)/22:5(4Z,7Z,10Z,13Z,16Z)/22:5(4Z,7Z,10Z,13Z,16Z)/18:2(9Z,12Z)) (SMP0079378); Cardiolipin Biosynthesis CL(18:1(9Z)/22:5(4Z,7Z,10Z,13Z,16Z)/22:5(4Z,7Z,10Z,13Z,16Z)/20:4(5Z,8Z,11Z,14Z)) (SMP0079379); Cardiolipin Biosynthesis CL(18:1(9Z)/22:5(4Z,7Z,10Z,13Z,16Z)/22:5(4Z,7Z,10Z,13Z,16Z)/22:5(4Z,7Z,10Z,13Z,16Z)) (SMP0079380); Cardiolipin Biosynthesis CL(18:1(9Z)/22:5(4Z,7Z,10Z,13Z,16Z)/22:5(4Z,7Z,10Z,13Z,16Z)/22:5(7Z,10Z,13Z,16Z,19Z)) (SMP0079381); Cardiolipin Biosynthesis CL(18:1(9Z)/22:5(4Z,7Z,10Z,13Z,16Z)/22:5(4Z,7Z,10Z,13Z,16Z)/22:6(4Z,7Z,10Z,13Z,16Z,19Z)) (SMP0079382); Cardiolipin Biosynthesis CL(18:1(9Z)/22:5(4Z,7Z,10Z,13Z,16Z)/22:5(7Z,10Z,13Z,16Z,19Z)/16:0) (SMP0079383); Cardiolipin Biosynthesis CL(18:1(9Z)/22:5(4Z,7Z,10Z,13Z,16Z)/22:5(7Z,10Z,13Z,16Z,19Z)/16:1(9Z)) (SMP0079384); Cardiolipin Biosynthesis CL(18:1(9Z)/22:5(4Z,7Z,10Z,13Z,16Z)/22:5(7Z,10Z,13Z,16Z,19Z)/18:0) (SMP0079385); Cardiolipin Biosynthesis CL(18:1(9Z)/22:5(4Z,7Z,10Z,13Z,16Z)/22:5(7Z,10Z,13Z,16Z,19Z)/18:1(11Z)) (SMP0079386); Cardiolipin Biosynthesis CL(18:1(9Z)/22:5(4Z,7Z,10Z,13Z,16Z)/22:5(7Z,10Z,13Z,16Z,19Z)/18:1(9Z)) (SMP0079387); Cardiolipin Biosynthesis CL(18:1(9Z)/22:5(4Z,7Z,10Z,13Z,16Z)/22:5(7Z,10Z,13Z,16Z,19Z)/18:2(9Z,12Z)) (SMP0079388); Cardiolipin Biosynthesis CL(18:1(9Z)/22:5(4Z,7Z,10Z,13Z,16Z)/22:5(7Z,10Z,13Z,16Z,19Z)/20:4(5Z,8Z,11Z,14Z)) (SMP0079389); Cardiolipin Biosynthesis CL(18:1(9Z)/22:5(4Z,7Z,10Z,13Z,16Z)/22:5(7Z,10Z,13Z,16Z,19Z)/22:5(4Z,7Z,10Z,13Z,16Z)) (SMP0079390); Cardiolipin Biosynthesis CL(18:1(9Z)/22:5(4Z,7Z,10Z,13Z,16Z)/22:5(7Z,10Z,13Z,16Z,19Z)/22:5(7Z,10Z,13Z,16Z,19Z)) (SMP0079391)